Pathway figure: RAP1/TERF2IP—A Multifunctional Player in Cancer Development
Paper: RAP1/TERF2IP—A Multifunctional Player in Cancer Development. Anna Deregowska, et al. Cancers (Basel). 2021 Dec;13(23):5970. PMC8657031, F4

Caption: RAP1 and its regulation and role in cancer cell. RAP1 can be regulated at transcription level by alternative splicing or post-transcriptional level by miRNAs, lncRNAs or post-translational, such as enzymatic or non-enzymatic modifications. At telomeric regions, RAP1 associates with TRF2 protein, whereas TRF2–RAP1 complex represses homology-directed repair (HDR) by inhibiting PARP1 and SLX4. RAP1 regulates the expression of TERRA and in consequence influences telomere length. At non-telomeric regions, RAP1 acts as an adaptor promoting association of XRCC4/Ligase IV with DNA-PK, thus activating the non-homologous end-joining pathway (NHEJ). RAP1 acts as a transcription factor and regulates gene expression involved in cell metabolism, inflammation, and cancer. Under extreme conditions, RAP1 shuttles from nucleus to cytoplasm, where it acts as an essential modulator of NF-kB Notch-mediated pathways. Created with BioRender.com (accessed on 15 September 2021).
